Regulator: tolbutamide
Type: chemical
Organism: Homo sapiens
Identifier: CHEBI:27999

Targets:
tolbutamide (chemical) down-regulates the activity of CFTR by chemical inhibition. PMID 1281220